Reaction: ATP + Coenzyme A + Vinylacetate <-> Diphosphate + AMP + Vinylacetyl-CoA (SABIO-RK)
MetaNetX Reaction: MNXR144482

Saccharomyces cerevisiae: acetate---CoA ligase (EC 6.2.1.1), ACS2 (P52910), ACS1 (Q01574). Source: Substrate specificity of acetyl coenzyme A synthetase (PMID 2884217).
  Coenzyme A + ATP + Vinylacetate => Diphosphate + Vinylacetyl-CoA + AMP; rate law Michaelis-Menten; pH 7.2, 22 °C; Vmax 5e-07 katal l^-1, concentration(Vinylacetate) 0.0001 to 0.1 M, concentration(ATP) 0.005 M, concentration(Coenzyme A) 0.0006 M, Km(Vinylacetate) 0.04 M